Heme O biosynthesis in Kineococcus radiotolerans (strain ATCC BAA-149 / DSM 14245 / SRS30216)

Class: Porphyrin-containing compound metabolism

Sub-pathway: heme O from protoheme
Step 1 of 1: Protoheme IX farnesyltransferase, gene ctaB (Krad_2921), UniProt A6WC46, EC 2.5.1.141
  heme b + (2E,6E)-farnesyl diphosphate + H2O = Fe(II)-heme o + diphosphate [RHEA:28070]
  Location: Cell membrane; Multi-pass membrane protein
  Evidence for the pathway: by sequence model
